Ppt2, palmitoyl-protein thioesterase 2 (Rattus norvegicus)

Lipid-related gene in the LIPID MAPS Proteome Database (LMP012651). Gene ID 54398. UniProt O70489.

Alternate names: lysosomal thioesterase PPT2;
Map Location: 20p12
EC Number: 3.1.2.-
Summary: human homolog catalyzes the removal of long chain fatty acyl groups from modified cysteine residues [RGD, Feb 2006]
Catalytic Activity: Palmitoyl-protein + H(2)O = palmitate + protein.
Function: Removes thioester-linked fatty acyl groups from various substrates including S-palmitoyl-CoA. Has the highest S- thioesterase activity for the acyl groups palmitic and myristic acid followed by other short- and long-chain acyl substrates. However, because of structural constraints, is unable to remove palmitate from peptides or proteins (By similarity)
Similarity: Belongs to the palmitoyl-protein thioesterase family
Subcellular Location: Lysosome .
KEGG pathways: Fatty acid elongation; Fatty acid metabolism; Lysosome; Metabolic pathways
GO function: palmitoyl-(protein) hydrolase activity (IEA); thiolester hydrolase activity (IBA)
GO process: cellular protein modification process (IEA)
GO component: extracellular vesicular exosome (IEA); lysosome (IBA)
Domains: Alpha/Beta hydrolase fold; Palmitoyl protein thioesterase